diethyl malate
Homo sapiens, Comparative Toxicogenomics Database, MeSH C058705

Diethyl malate results in increased expression of mRNA:
- ANGPTL4, ASF1B, ATP6V1B2, BABAM2-AS1, BAG3, BCAS2, BCL2L11, BRD2, CASP3, CCL20, CCNE2, CDK5R1, CHAC1, CIDEC, CKS2, CLK1, CSRNP1, CCN2, CYP4A11, CYP4F3, DDIT3, DNAJB4, EMG1, ENO2, SACK1D, FOSL1, G6PD, GCNT3, GNPDA1, GPAT3, H2BC14, H2AC6, HMGCS2, HMMR, HMOX1, HSP90AA1, HSPA1A, HSPA1B, HSPA2, HSPA8, IFRD1, IGFBP3, JMJD6, MAFF, MAFG, MAP1LC3B, MMP1, MMP3, MT1H, MT1M, MT1X, MYL4, NDRG1, OSGIN1, PFKFB4, PLIN2, PPP1R15A, SERTAD1, SLC7A11, SRXN1, TACC3, TES, TRIB3, VEGFA, ZBTB21, ZNF274, ZNF367, ZNF555 (PMID 38498338)

Effects on cell and tissue processes:
- diethyl malate results in decreased cellular metabolic process, in Brain, Cell Line, Tumor (PMID 18627028)
